# FAD-binding monooxygenase (B6264_18485, UniProt A0A1E7MYM3)

Organism: not recorded

## Reactions catalysed
6-Methylpretetramide + NADPH + Oxygen + Hydrogen Ion <=> 4-Hydroxy-6-methylpretetramide + NADP + Water